terremutin + A = terreate + AH2
Rhea reaction RHEA:84167

Left side:
- terremutin [terremutin(1−)]: CHEBI:233615; formula C7H7O4, charge -1; SMILES CC1=C([O-])C(O)[C@@H]2O[C@@H]2C1=O
- A [hydrogen acceptor]: CHEBI:13193; formula R, charge 0; SMILES *
Right side:
- terreate: CHEBI:233617; formula C7H5O4, charge -1; SMILES CC1=C([O-])C(=O)[C@@H]2O[C@@H]2C1=O
- AH2 [hydrogen donor]: CHEBI:17499; formula H2R, charge 0; SMILES [H]*[H]
Reaction SMILES (left to right): CC1=C([O-])C(O)[C@@H]2O[C@@H]2C1=O.*>>CC1=C([O-])C(=O)[C@@H]2O[C@@H]2C1=O.[H]*[H]
Status: approved, chemically balanced.

Enzymes curated in Swiss-Prot (1 proteins, 1 organisms):
- Aspergillus terreus (strain NIH 2624 / FGSC A1156): atC, Glucose methanol choline oxidoreductase atC (Q0CJ60; physiological direction left-to-right; experimental; PMID:29391515)

Literature: PMID:29391515
